Compartmentalized acetate and fatty acid metabolism
Catabolic rewiring in cancer impacts dietary interventions. Christos Chinopoulos, et al. Commun Biol. 2026;9(NA). PMC12804764, F7

Acetate is activated by acyl-CoA synthetase short-chain family isoform 2 in the cytosol/nucleus or isoform 1 in the mitochondria. Cytosolic acetyl-CoA is carboxylated by acetyl-CoA carboxylase to form malonyl-CoA, which fuels fatty acid synthase while simultaneously inhibiting CPT1, thereby blocking β-oxidation. Lipogenesis is maintained through citrate export from mitochondria (via ATP-citrate lyase), reductive carboxylation, or acetate production from pyruvate. AACS Acetoacetyl-CoA synthetase, ACAT1 Acetyl-CoA acetyltransferase 1, ACAT2 Acetyl-CoA acetyltransferase 2, ACSS1 acyl-CoA synthetase short-chain family isoform 1, ACSS2 acyl-CoA synthetase short-chain family isoform 2, CS citrate synthase, CPT1 carnitine palmitoyltransferase 1, CPT2 carnitine palmitoyltransferase 2, FAS fatty acyl synthase, KADHAses keto-acid dehydrogenases, mal malate, ME1 malic enzyme, MCD Malonyl-CoA decarboxylase, PC pyruvate carboxylase, PPP pentose phosphate pathway, pyr pyruvate, Prx peroxisome. Created in BioRender. Chinopoulos (2025) https://BioRender.com/l54w536

Possible Homo sapiens genes, matched automatically to the figure's text: MAL, ACSS2, ME1, ACAT2, FAS, PRX, AACS, ACLY, ACAT1, ACSS1, CS, PC
